Curated model of A. baumannii ATCC 19606 (BioModels MODEL2406250008): Fatty acid metabolism (decanoic acid
Organism: Acinetobacter baumannii ATCC 19606 = CIP 70.34 = JCM 6841
1 reaction and 24 genes.

- Decanoic acid + 5 CoA + 4 FAD + 4 NAD+ + ATP => 5 Acetyl-CoA + 4 FADH2 + 4 NADH + AMP + Diphosphate in the cytoplasm. oxidation of decanoic acid (EC 6.2.1.3, 1.3.99.-, 1.3.99.3, 1.3.99.13, 4.2.1.17, 1.1.1.35, 2.3.1.16, 2.3.1.9, 1.3.99.7), encoded by PROKKA_00477 and (PROKKA_03590 or PROKKA_02492 or PROKKA_00821) and PROKKA_02218 and (PROKKA_03336 or PROKKA_00914) and (PROKKA_02348 or PROKKA_01590 or PROKKA_03335) and (PROKKA_00996 or PROKKA_00568 or PROKKA_03338 or PROKKA_03672 or PROKKA_03728 or PROKKA_03089 or PROKKA_01638 or PROKKA_02023 or PROKKA_03742 or PROKKA_03721 or PROKKA_03671 or PROKKA_00204 or PROKKA_00821 or PROKKA_00997) and PROKKA_00822.

Genes: PROKKA_00477, PROKKA_03590, PROKKA_02492, PROKKA_00821, PROKKA_02218, PROKKA_03336, PROKKA_00914, PROKKA_02348, PROKKA_01590, PROKKA_03335, PROKKA_00996, PROKKA_00568, PROKKA_03338, PROKKA_03672, PROKKA_03728, PROKKA_03089, PROKKA_01638, PROKKA_02023, PROKKA_03742, PROKKA_03721, PROKKA_03671, PROKKA_00204, PROKKA_00997, PROKKA_00822